ZDHHC7: pathway-derived functional interactions
Reactome functional interaction network. Organism: Homo sapiens.

ZDHHC7 acts on [catalysis] ESR1.